Arginyl-tRNA synthetase, cytoplasmic (YDR341C, UniProt Q05506); also called Arginine--tRNA ligase, ArgRS

Organism: Saccharomyces cerevisiae S288C
EC: 6.1.1.19
Location: Cytoplasm
General function: Involved in nucleotide binding
Specific function: Forms part of a macromolecular complex that catalyzes the attachment of specific amino acids to cognate tRNAs during protein synthesis

Reactions:
L-Arginine + Adenosine triphosphate + tRNA(Arg) => Adenosine monophosphate + Pyrophosphate + Arg-tRNA(Arg)

Metabolites:
Adenosine monophosphate; Adenosine triphosphate; Pyrophosphate; L-Arginine

Gene Ontology:
Component: cell part; intracellular part; cytoplasm
Function: nucleoside binding; purine nucleoside binding; adenyl nucleotide binding; arginine-tRNA ligase activity; adenyl ribonucleotide binding; ATP binding; ligase activity, forming carbon-oxygen bonds; ligase activity, forming aminoacyl-tRNA and related compounds; catalytic activity; aminoacyl-tRNA ligase activity; nucleotide binding; ligase activity; binding
Process: cellular macromolecule biosynthetic process; translation; arginyl-tRNA aminoacylation; metabolic process; macromolecule metabolic process; cellular macromolecule metabolic process; RNA metabolic process; ncRNA metabolic process; biosynthetic process; tRNA metabolic process; tRNA aminoacylation; tRNA aminoacylation for protein translation; macromolecule biosynthetic process

References:
PMID 9169867, PMID 14562106, PMID 17330950, PMID 17563356, PMID 18407956, PMID 9736621